Characteristic enzymes for the synthesis of isopentenyl diphosphate (IPP)/dimethylallyl diphosphate (DMAPP) and the formation of the isoprenoid diphosphate chain
Engineering metabolic pathways in Amycolatopsis japonicum for the optimization of the precursor supply for heterologous brasilicardin congeners production. Paul N. Schwarz, et al. Synth Syst Biotechnol. 2018 Mar;3(1):56-63. PMC5884276, F1

Characteristic enzymes for the synthesis of isopentenyl diphosphate (IPP)/dimethylallyl diphosphate (DMAPP) and the formation of the isoprenoid diphosphate chain. Mevalonate (MVA) pathway: Aact (acetoacetyl-CoA thiolase), Hmgs (3-hydroxy-3-methylglutaryl CoA synthase), Hmgr (3-hydroxy-3-methylglutaryl coenzyme A reductase). Methylerythritol 4-phosphate (MEP) pathway: Dxs (1-desoxy-d-xylulose-5-phosphate synthase), Dxr (1-desoxy-d-xylulose-5-phosphate reductase), Ids (isopentenyldiphosphate: dimethylallyl diphosphate synthase). Condensation of IPP and other allylic precursors: DMAPP, GPP (geranyl diphosphate), Gpps (geranyl diphosphate synthase), FPP (farnesyl diphosphate), Fpps (farnesyl diphosphate synthase), GGPP (geranylgeranyl diphosphate), Ggpps I and II (geranylgeranyl diphosphate synthase). Carbon sizes of allylic precursors are written in brackets.

Candidate Homo sapiens genes, from OCR of the figure and alias matching: IDS, C5, KLHL27, NHS
